Anti-diabetic effects of NAG-1/GDF15 on HFD/STZ-induced mice
The anti-diabetic effects of NAG-1/GDF15 on HFD/STZ-induced mice. Pattawika Lertpatipanpong, et al. Sci Rep. 2021;11:15027. PMC8298384, F9

Schematic diagram representing the effect of NAG-1 on the insulin signaling pathway. Overexpression of pro-NAG-1 increases expression levels of IRS1/PI3K/AKT, resulting in anti-diabetic activity. Green and red colors represent upregulation and downregulation, respectively, whereas the yellow color indicates no significantly different expression.

Text mining of the figure suggests these Homo sapiens genes: FOXO1, GSK3B, PTPN1, IRS1
Text mining of the figure suggests these Mus musculus genes: Foxo1, Gsk3b, Ptpn1, Irs1
